EC 3.4.14.2: dipeptidyl-peptidase II (BRENDA) (part 2 of 3)
Reaction: release of an N-terminal dipeptide, Xaa-Yaa-/-, preferentially when Yaa is Ala or Pro. Substrates are oligopeptides, preferentially tripeptides
IC50 in Homo sapiens: 0.067 mM for N-piperonyl-2-thioxo-2-(1-pyrrolidinyl)ethaneamine (IC50: 0.067 mM, low inhibitory potential against EC 3.4.14.5) [Van der Veken 2005]; 0.069 mM for N-cyclohexyl-2-thioxo-2-(1-piperidinyl)ethaneamine (IC50: 0.069 mM, low inhibitory potential against EC 3.4.14.5) [Van der Veken 2005]; 0.0873 mM for (1R,S)-(2Z)-2-(1-fluoro-2-[(4-fluorobenzyl)amino]ethylidene)cyclopentanecarbonitrile (IC50: 0.0873 mM, low inhibitory potential against EC 3.4.14.5) [Van der Veken 2005]; 0.09 mM for N-(2-cyclopentylidene-2-fluoroethyl)cyclohexanamine (IC50: 0.09 mM, low inhibitory potential against EC 3.4.14.5) [Van der Veken 2005]; 0.0913 mM for N-(2-cyclohexylidene-2-fluoroethyl)-1-adamantanamine (IC50: 0.0913 mM, low inhibitory potential against EC 3.4.14.5) [Van der Veken 2005]; 0.092 mM for N-cyclohexyl-2-thioxo-2-(1-pyrrolidinyl)ethaneamine (IC50: 0.092 mM, low inhibitory potential against EC 3.4.14.5) [Van der Veken 2005]; 0.1 mM for N-(2-cyclohexylidene-2-fluoroethyl)aniline (IC50: 0.1 mM, low inhibitory potential against EC 3.4.14.5) [Van der Veken 2005]; 0.1335 mM for 1-[(1-adamantylamino)acetyl]-2-pyrrolidinecarbonitrile (IC50: 0.1335 mM) [Van der Veken 2005]; 0.177 mM for N-cyclohexyl-2-oxo-2-(1-piperidinyl)ethaneamine (IC50: 0.177 mM, low inhibitory potential against EC 3.4.14.5) [Van der Veken 2005]; 0.276 mM for N-cyclohexyl-2-oxo-2-(1-pyrrolidinyl)ethaneamine (IC50: 0.276 mM) [Van der Veken 2005]; 0.397 mM for N-benzyl-2-oxo-2-(1-piperidinyl)ethaneamine (IC50: 0.397 mM, low inhibitory potential against EC 3.4.14.5) [Van der Veken 2005]; 0.5 mM for N-benzyl-2-oxo-2-(1-pyrrolidinyl)ethaneamine (IC50: 0.5 mM) [Van der Veken 2005]; 0.5 mM for N-(2-cyclohexylidene-2-fluoroethyl)cyclohexanamine (IC50: 0.5 mM, low inhibitory potential against EC 3.4.14.5) [Van der Veken 2005]; 0.00000048 mM for [(1R)-1-[[(2S)-2,4-diaminobutanoyl]amino]pentyl]boronic acid [Danilova 2007, Van der Veken 2007]; 0.00000088 mM for (3S)-4-[(3aR,6aR)-hexahydrocyclopenta[b]pyrrol-1(2H)-yl]-4-oxobutane-1,3-diamine [Danilova 2007]; 0.00000048 mM for (3S)-N1-(4-chlorobenzyl)-4-oxo-4-piperidin-1-ylbutane-1,3-diamine [Van der Veken 2007]; 0.00013 mM for (3S)-4-oxo-4-piperidin-1-ylbutane-1,3-diamine [Van der Veken 2007]; 0.00104 mM for 1-benzyl-N-(2-cyclohexylidene-2-fluoroethyl)piperidin-4-amine [Van der Veken 2007]; 0.0031 mM for 1-benzyl-N-(2-oxo-2-piperidin-1-ylethyl)piperidin-4-amine [Van der Veken 2007]; 0.0038 mM for N2-cyclopentyl-N-[(diphenoxyphosphoryl)(phenyl)methyl]glycinamide [Van der Veken 2007]
KM in Homo sapiens: 0.0457 mM for Ala-Pro-4-nitroanilide [Sakai 1987]; 0.0457 mM for Lys-Pro-4-nitroanilide [Sakai 1987]; 0.086 mM for Arg-Pro-4-nitroanilide [Sakai 1987]; 0.282 mM for Gly-Pro-4-nitroanilide [Sakai 1987]; 0.311 mM for Glu-Pro-4-nitroanilide [Sakai 1987]; 0.93 mM for L-Lys-L-Ala-7-amido-4-methylcoumarin [Sakai 1987]; 1.16 mM for Asp-Pro-4-nitroanilide [Sakai 1987]; 1.22 mM for Ala-Ala-4-nitroanilide [Sakai 1987]; 0.003 mM for Nle-Pro-7-amido-4-methylcoumarin (pH 7.5, 37°C) [Leiting 2003]; 0.003 mM for Nle-Pro-rhodamine (pH 7.5, 37°C) [Leiting 2003]; 0.006 mM for Nle-Nle-rhodamine (pH 7.5, 37°C) [Leiting 2003]; 0.011 mM for Lys-Pro-7-amido-4-methylcoumarin (pH 7.5, 37°C) [Leiting 2003]; 0.032 mM for Ala-Pro-amino-4-trifluoromethylcoumarin (pH 7.5, 37°C) [Leiting 2003]; 0.149 mM for Gly-Pro-7-amido-4-methylcoumarin (pH 7.5, 37°C) [Leiting 2003]; 0.215 mM for Lys-Ala-7-amido-4-methylcoumarin (pH 7.5, 37°C) [Leiting 2003]; 0.25 mM for Gly-Pro-4-nitroanilide (pH 5.5, 30°C) [Stoeckel-Maschek 2000]; 0.009 mM for Ala-Pro-p-nitroanilide (37°C, pH 7.0) [Maes 2005]; 0.019 mM for Lys-Pro-p-nitroanilide (37°C, pH 5.5) [Maes 2005]; 0.02 mM for Nle-Nle-p-nitroanilide (37°C, pH 5.5) [Maes 2005]; 0.0223 mM for His-Ala-p-nitroanilide (37°C, pH 5.5) [Maes 2005]; 0.04 mM for Lys-Ala-p-nitroanilide (37°C, pH 7.0) [Maes 2005]; 0.04 mM for Ala-Pro-p-nitroanilide (37°C, pH 5.5) [Maes 2005]; 0.04 mM for Arg-Pro-p-nitroanilide (37°C, pH 5.5) [Maes 2005]; 0.058 mM for Phe-Pro-p-nitroanilide (37°C, pH 5.5) [Maes 2005]; 0.07 mM for Gly-Pro-p-nitroanilide (37°C, pH 7-0) [Maes 2005]; 0.08 mM for Ser-Pro-p-nitroanilide (37°C, pH 5.5) [Maes 2005]; 0.083 mM for His-Pro-p-nitroanilide (37°C, pH 5.5) [Maes 2005]; 0.101 mM for Asn-Pro-p-nitroanilide (37°C, pH 5.5) [Maes 2005]; 0.21 mM for Gly-Pro-p-nitroanilide (37°C, pH 5.5) [Maes 2005]; 0.22 mM for Tyr-Ala-p-nitroanilide (37°C, pH 5.5) [Maes 2005]; 0.57 mM for Lys-Ala-p-nitroanilide (37°C, pH 5.5) [Maes 2005]; 1.376 mM for Pro-Ala-p-nitroanilide (37°C, pH 5.5) [Maes 2005]; 0.019 mM for Lys-Pro-p-nitroanilide [Van der Veken 2007]; 0.041 mM for Ala-Pro-p-nitroanilide [Van der Veken 2007]; 0.227 mM for Gly-Pro-p-nitroanilide [Van der Veken 2007]
kcat in Homo sapiens: 3 s-1 for Lys-Pro-p-nitroanilide (37°C, pH 5.5) [Maes 2005]; 11 s-1 for Tyr-Ala-p-nitroanilide (37°C, pH 5.5) [Maes 2005]; 12.8 s-1 for His-Ala-p-nitroanilide (37°C, pH 5.5) [Maes 2005]; 15.3 s-1 for Pro-Ala-p-nitroanilide (37°C, pH 5.5) [Maes 2005]; 18.4 s-1 for Nle-Nle-p-nitroanilide (37°C, pH 5.5) [Maes 2005]; 28.4 s-1 for His-Pro-p-nitroanilide (37°C, pH 5.5) [Maes 2005]; 65.8 s-1 for Arg-Pro-p-nitroanilide (37°C, pH 5.5) [Maes 2005]; 66 s-1 for Ser-Pro-p-nitroanilide (37°C, pH 5.5) [Maes 2005]; 67.3 s-1 for Gly-Pro-p-nitroanilide (37°C, pH 5.5) [Maes 2005]; 77.7 s-1 for Lys-Pro-p-nitroanilide (37°C, pH 5.5) [Maes 2005]; 89 s-1 for Ala-Pro-p-nitroanilide (37°C, pH 5.5) [Maes 2005]; 93 s-1 for Phe-Pro-p-nitroanilide (37°C, pH 5.5) [Maes 2005]; 105.4 s-1 for Ala-Pro-p-nitroanilide (37°C, pH 5.5) [Maes 2005]; 116.9 s-1 for Ser-Pro-p-nitroanilide (37°C, pH 5.5) [Maes 2005]; 184.6 s-1 for Asn-Pro-p-nitroanilide (37°C, pH 5.5) [Maes 2005]; 229.3 s-1 for Lys-Ala-p-nitroanilide (37°C, pH 5.5) [Maes 2005]; 3 s-1 for Lys-Pro-p-nitroanilide [Van der Veken 2007]; 67.3 s-1 for Gly-Pro-p-nitroanilide [Van der Veken 2007]; 77.7 s-1 for Lys-Pro-p-nitroanilide [Van der Veken 2007]; 89 s-1 for Ala-Pro-p-nitroanilide [Van der Veken 2007]; 105.4 s-1 for Ala-Pro-p-nitroanilide [Van der Veken 2007]
Specific activity in Homo sapiens: sensitive and specific assay [Nagatsu 1985]; 70 µmol/min/mg (substrate: Lys-Ala-p-nitroanilide) [Maes 2005]
Localisation in Homo sapiens: lysosomal [Leiting 2003, Stoeckel-Maschek 2000]; lysosome [Maes 2007]
Source tissue in Homo sapiens: kidney [Mantle 1991, Sakai 1987, Gossrau 1980, Maes 2007]; brain (highest activity in the hypothalamus) [Nagatsu 1985]; serum (increased activity in serum of cancer patients) [Nagatsu 1985]; placenta [Leiting 2003, Stoeckel-Maschek 2000, Maes 2007]; leukocyte (of patients with Sjorgren's syndrome and healthy subjects) [Sohar 2005]; seminal plasma [Maes 2005, Senten 2004, Van der Veken 2005]; U-937 cell [Maes 2006]; HEK-293T cell [Danilova 2007]; breast carcinoma cell [Chen 2006]; colonic adenocarcinoma cell [Chen 2006]; gastric adenocarcinoma cell [Chen 2006]; seminal fluid [Maes 2007]; muscle [Sentandreu 2007a]; PBMC cell line [Bista 2008]
Post-translational modification in Homo sapiens: glycoprotein [Danilova 2007]; glycoprotein (glycosylation is necessary for enzyme activity) [Maes 2007]
Subunits in Homo sapiens: dimer (2 * 55000, SDS-PAGE) [Sakai 1987]; dimer (2 * 60000, SDS-PAGE in presence of 2-mercaptoethanol) [Maes 2005]; homodimer (2 * 55000, gel filtration, enzyme from kidney) [Maes 2007]; homodimer (2 * 60000, gel filtration, enzyme from seminal fluid) [Maes 2007]; homodimer (2 * 58000, SDS-PAGE) [Van der Veken 2007]
Molecular weight in Homo sapiens: 55000 Da (2 * 55000, SDS-PAGE) [Sakai 1987]; 60000 Da (2 * 60000, SDS-PAGE in presence of 2-mercaptoethanol) [Maes 2005]; 120000 Da (gel filtration) [Maes 2005]; 58000 Da (SDS-PAGE) [Danilova 2007]; 55000 Da (2 * 55000, gel filtration, enzyme from kidney) [Maes 2007]; 60000 Da (2 * 60000, gel filtration, enzyme from seminal fluid) [Maes 2007]; 110000 Da (gel filtration, enzyme from kidney) [Maes 2007]; 120000 Da (gel filtration, enzyme from seminal fluid) [Maes 2007]; 58000 Da (2 * 58000, SDS-PAGE) [Van der Veken 2007]; 116000 Da (SDS-PAGE) [Van der Veken 2007]
pH optimum in Homo sapiens: 5.5 [Mantle 1991, Gossrau 1980]; 5.3 (hydrolysis of Lys-Ala-4-methylcoumarinamide) [Sakai 1987]; 5.5-6 [Leiting 2003]; 5.5 (assay at) [Stoeckel-Maschek 2000]; 5 (substrate: Lys-Ala-p-nitroanilide or Ala-Pro-p-nitroanilide) [Maes 2005]; 5-5.5 (enzyme from seminal fluid) [Maes 2007]; 5.3 (enzyme from kidney) [Maes 2007]; 5.5 (enzyme from placenta) [Maes 2007]
pH range in Homo sapiens: 4-7 (50% of maximal activity at pH 4 and 7) [Mantle 1991]; 3.5-8.5 [Leiting 2003]; 4-6 (pH 4.0: about 50% of maximal activity, pH 6.0: about 40% of maximal activity, substrate: Lys-Ala-p-nitroanilide or Ala-Pro-p-nitroanilide) [Maes 2005]; 5.5-7 [Danilova 2007]; 5-6 [Maes 2007]
Temperature optimum in Homo sapiens: 37 °C (assay at) [Leiting 2003]; 30 °C (assay at) [Stoeckel-Maschek 2000]
pI in Homo sapiens: 4.8 (isoelectric focusing, enzyme from spleen and ovary) [Maes 2007]; 6.1 (isoelectric focusing, enzyme from seminal plasma) [Maes 2007]
Thermal stability in Homo sapiens: 37 °C (2 h, 30% loss of activity without a stabilizer. 10% loss of activity after 4 h in presence of 1 mg/ml bovine serum albumin or 0.1% Tween 20) [Maes 2005]; 50 °C (stable up to 50°C) [Maes 2007]
Stability in Homo sapiens: in presence of stabilizing agents, the enzyme tolerates at least five subsequent freeze/thaw cycles [Maes 2005]
Storage in Homo sapiens: 4°C, -20°C, or -80°C, purified enzyme is stable for at least 4 months in presence of 1 mg/ml bovine serum albumin [Maes 2005]
Cloning in Homo sapiens: expressed in 293-EBNA cells [Chen 2006]
Purification in Homo sapiens: from placenta [Leiting 2003]; purification scheme includes an inhibitor-based affinity chromatographic step [Maes 2005]; His·Bind Resin column chromatography [Chen 2006]
Application in Homo sapiens: analysis (the enzyme is a potential urinary marker for the biochemical detection of kidney damage) [Mantle 1991]
Names used in Homo sapiens: dipeptidyl peptidase [Leiting 2003, Chen 2006]; DPP-II [Leiting 2003]; enzyme belongs to the Pro-X carboxypeptidase family S28 [Leiting 2003, Stoeckel-Maschek 2000]; dipeptidyl peptidase II [Stoeckel-Maschek 2000, Maes 2007, Sentandreu 2007a]; DP II [Stoeckel-Maschek 2000]; DPP II [Sohar 2005, Senten 2004, Van der Veken 2005, Danilova 2007, Van der Veken 2007, Sentandreu 2007a]; DPPII [Maes 2005, Maes 2007]; DPP2 [Danilova 2007, Bista 2008]; DPP7 [Danilova 2007, Maes 2007, Van der Veken 2007]; QPP [Danilova 2007, Maes 2007, Van der Veken 2007]; quiescent cell proline dipeptidase [Danilova 2007, Maes 2007, Van der Veken 2007]; fibroblast activation protein alpha (has dipeptidyl peptidase and a 170-kDa gelatinase activity) [Chen 2006]; seprase (has dipeptidyl peptidase and a 170-kDa gelatinase activity) [Chen 2006]; brain dipeptidyl aminopeptidase A [Maes 2007]; carboxytripeptidase [Maes 2007]; dipeptidyl aminopeptidase II [Maes 2007]; dipeptidyl arylamidase II [Maes 2007]; DPPV [Maes 2007]; dipeptidyl peptidase II (strongly prefers proline at P1 followed by norleucine) [Van der Veken 2007]; dipeptidyl peptidase 2 [Bista 2008]

Protein in Rattus norvegicus: studied in [Alba 1995, Struckhoff 1986, Fukasawa 1983, Gossrau 1980, McDonald 1968a, Sannes 1983, Gorthy 1992, Araki 2001, Maes 2007, Röhnert 2012]; two enzyme forms: DPP II-M and DPP II-S [Mentlein 1989]; female and male Wistar rats [Dikov 2000]
Natural substrates and products in Rattus norvegicus: possible role of the mast cell enzyme in remodelling of connective tissue [Struckhoff 1986]; hydrolyzes specifically N-terminal X-alanine or X-proline from their respective arylamides and from tripeptides or tetrapeptides, but not from pentapeptides [Fukasawa 1983]; the enzyme contributes to the alveolar macrophage's proteolytic capabilities [Sannes 1983]; the enzyme may play a role in the segregation and degradation of specific regions of normal lens fiber cells [Gorthy 1992]; Arg-Pro-Lys-Pro + H2O -> Arg-Pro + Lys-Pro (fragments of substance P) [Maes 2007]; bradykinin + H2O -> ? [Maes 2007]; casomorphin + H2O -> ? [Maes 2007]; Substance P + H2O -> ? [Maes 2007]
Substrates and products in Rattus norvegicus: Lys-Ala-2-naphthylamide + H2O -> Lys-Ala + 2-naphthylamine [Alba 1995, Mentlein 1989, Fukasawa 1983, Gossrau 1980, McDonald 1968a]; Ala-Ala-2-naphthylamide + H2O -> Ala-Ala + 2-naphthylamine [Mentlein 1989, McDonald 1968a]; Arg-Pro-4-nitroanilide + H2O -> Arg-Pro + 4-nitroaniline [Mentlein 1989]; bradykinin fragment 1-3 + H2O -> ? [Mentlein 1989]; bradykinin fragment 1-5 + H2O -> ? [Mentlein 1989]; Gly-Pro-4-nitroanilide + H2O -> Gly-Pro + 4-nitroaniline [Mentlein 1989, Fukasawa 1983]; His-Pro-Val + H2O -> His-Pro + Val [Mentlein 1989]; no activity with bradykinin [Mentlein 1989]; Phe-Pro-2-naphthylamide + H2O -> Phe-Pro + 2-naphthylamine [Mentlein 1989]; (Ala)3 + H2O -> ? [Fukasawa 1983]; (Ala)4 + H2O -> ? [Fukasawa 1983]; Ala-Ala-4-nitroanilide + H2O -> Ala-Ala + 4-nitroaniline [Fukasawa 1983]; Glu-Pro-4-nitroanilide + H2O -> Glu-Pro + 4-nitroaniline [Fukasawa 1983]; Gly-Ala-Ala + H2O -> Gly-Ala + Ala [Fukasawa 1983]; Gly-Pro-Ala + H2O -> Gly-Pro + Ala [Fukasawa 1983]; Gly-Pro-Leu-Gly + H2O -> ? [Fukasawa 1983]; Lys-Pro-4-nitroanilide + H2O -> Lys-Pro + 4-nitroaniline [Fukasawa 1983]; Ala-Pro-2-(4-methoxy)-naphthylamine + H2O -> ? [Gossrau 1980]; Lys-Pro-2-(4-methoxy)-naphthylamine + H2O -> ? [Gossrau 1980, Sannes 1983]; Leu-Ala-2-naphthylamide + H2O -> Leu-Ala + 2-naphthylamine [McDonald 1968a]; L-Lys-L-Ala-5-chloro-1-anthraquinonylhydrazide-2HBr + H2O -> L-Lys-L-Ala + 5-Cl-1-anthraquinonylhydrazine + HBr (i.e. Lys-Ala-CAH, synthetic substrate for colorimetric assay; product: i.e. CAH, forms a highly insoluble, deeply colored hydrazone when coupled to an aromatic aldehyde, e.g. 4-nitrobenzaldehyde or piperonal, useful for histochemical detection of the enzyme) [Dikov 2000]; Ala-Ala-2-nitroanilide + H2O -> Ala-Ala + 2-nitroaniline (low activity) [Araki 2001]; Ala-Pro-amino-4-trifluoromethylcoumarin + H2O -> Ala-Pro + amino-4-trifluoromethylcoumarin [Araki 2001]; Gly-Pro-7-amido-4-methylcoumarin + H2O -> Gly-Pro + 7-amino-4-methylcoumarin [Araki 2001]; Lys-Ala-7-amido-4-methylcoumarin + H2O -> Lys-Ala + 7-amino-4-methylcoumarin [Araki 2001]; substrate specificity [Araki 2001]; Ala and Pro are the preferred residues in the P1 position [Maes 2007]
Inhibitors (-) in Rattus norvegicus: sodium deoxycholate [Alba 1995]; bestatin (1 mM, 12% inhibition of DPP II-S, 21% inhibition of DPP II-M; no inhibition) [Mentlein 1989]; diisopropyl fluorophosphate [Mentlein 1989, Fukasawa 1983, Gossrau 1980]; no inhibition by bacitracin [Mentlein 1989]; N6-benzyloxycarbonyl-Lys-Pro (1 mM, 31% inhibition of DPP II-S, 41% inhibition of DPP II-M) [Mentlein 1989]; Na+ (400 mM NaCl, 56% inhibition of DPP II-M, 31% inhibition of DPP II-S) [Mentlein 1989]; p-hydroxymercuribenzoate [Mentlein 1989]; phenylmethylsulfonyl fluoride [Mentlein 1989, Fukasawa 1983]; Tris [Mentlein 1989, Fukasawa 1983, Gossrau 1980, McDonald 1968a]; histamine (0.1 M 55% inhibition) [Struckhoff 1986]; Zn2+ (10 mM, 83% inhibition) [Struckhoff 1986]; Cu2+ [Fukasawa 1983]; Hg2+ [Fukasawa 1983]; Pb2+ [Fukasawa 1983]; puromycin [Fukasawa 1983, Gossrau 1980, McDonald 1968a]; Na+ [McDonald 1968a]; 4-(2-aminoethyl)benzenesulfonyl fluoride (60% inhibition at 1 mM, preincubation at room temperature for 15 min) [Araki 2001]; benzamidine (10% inhibition at 1 mM, preincubation at room temperature for 15 min) [Araki 2001]; Cu2+ (40% inhibition at 1 mM, preincubation at room temperature for 15 min) [Araki 2001]; diisopropylfluorophosphate (complete inhibition at 1 mM, 25% inhibition at 0.1 mM, preincubation at room temperature for 15 min) [Araki 2001]; Hg2+ (complete inhibition at 1 mM, preincubation at room temperature for 15 min) [Araki 2001]; poor or no inhibition by EDTA, NEM, E-64, diprotin A, and actinonin [Araki 2001]; PCMBS (77% inhibition at 1 mM, preincubation at room temperature for 15 min) [Araki 2001]; PMSF (45% inhibition at 1 mM, preincubation at room temperature for 15 min) [Araki 2001]
KM in Rattus norvegicus: 0.018 mM for Gly-Pro-4-nitroanilide (enzyme form DPP II-S) [Mentlein 1989]; 0.032 mM for Gly-Pro-4-nitroanilide (enzyme form DPP II-M) [Mentlein 1989]; 0.068 mM for Arg-Pro-4-nitroanilide (enzyme form DPP II-M) [Mentlein 1989]; 0.087 mM for Lys-Ala-2-naphthylamide (enzyme form DPP II-S) [Mentlein 1989]; 0.21 mM for Lys-Ala-2-naphthylamide (enzyme form DPP II-M) [Mentlein 1989]; 0.502 mM for His-Pro-Val (enzyme form DPP II-S) [Mentlein 1989]; 0.487 mM for Ala-Ala-4-nitroanilide [Fukasawa 1983]; 0.555 mM for Lys-Ala-2-naphthylamide [Fukasawa 1983]; 1.09 mM for Gly-Pro-Ala [Fukasawa 1983]; 1.67 mM for Ala-Ala-Ala [Fukasawa 1983]; 5.55 mM for Gly-Ala-Ala [Fukasawa 1983]
kcat in Rattus norvegicus: 103 s-1 for Gly-Ala-Ala [Fukasawa 1983]; 109 s-1 for Gly-Pro-4-nitroanilide [Fukasawa 1983]; 120 s-1 for Gly-Pro-Ala [Fukasawa 1983]; 121 s-1 for Ala-Ala-Ala [Fukasawa 1983]; 314 s-1 for Ala-Ala-4-nitroanilide [Fukasawa 1983]; 536 s-1 for Lys-Ala-2-naphthylamide [Fukasawa 1983]
Specific activity in Rattus norvegicus: 66.2 µmol/min/mg [Fukasawa 1983]; 0.3 µmol/min/mg (purified enzyme, substrate Ala-Ala-2-nitroanilide) [Araki 2001]; 1.05 µmol/min/mg (purified enzyme, substrate Lys-Ala-7-amido-4-methylcoumarin) [Araki 2001]; 2.11 µmol/min/mg (purified enzyme, substrate Gly-Pro-7-amido-4-methylcoumarin) [Araki 2001]; 2.85 µmol/min/mg (purified enzyme, substrate Ala-Pro-amino-4-trifluoromethylcoumarin) [Araki 2001]
Localisation in Rattus norvegicus: membrane (enzyme form DPP II-S) [Mentlein 1989]; soluble (enzyme form DPP II-M) [Mentlein 1989]; lysosome [McDonald 1968a, Dikov 2000, Araki 2001, Maes 2007]; lysosome (compartmentalization of DPP II activity within lysosomal dense bodies that are concentrated primarily in the equatorial and sutural regions) [Gorthy 1992]; cytoplasm (hepatocytes) [Dikov 2000]
Source tissue in Rattus norvegicus: brain [Alba 1995, Mentlein 1989, McDonald 1968a, Araki 2001, Maes 2007]; hypophysis [Mentlein 1989, McDonald 1968a]; macrophage [Struckhoff 1986]; mast cell (peritoneal, 10-20fold higher activity as compared with macrophages) [Struckhoff 1986]; kidney [Fukasawa 1983, Gossrau 1980, McDonald 1968a, Araki 2001, Maes 2007]; cerebellum [Gossrau 1980, Araki 2001]; colon [Gossrau 1980]; duodenum [Gossrau 1980]; epididymis [Gossrau 1980, Araki 2001]; gland [Gossrau 1980]; heart [Gossrau 1980, Araki 2001]; ileum [Gossrau 1980]; jejunum [Gossrau 1980]; liver [Gossrau 1980, McDonald 1968a, Dikov 2000, Araki 2001]; lung [Gossrau 1980, Araki 2001]; ovary [Gossrau 1980]; pancreas [Gossrau 1980, McDonald 1968a, Araki 2001]; seminal vesicle [Gossrau 1980]; spleen [Gossrau 1980, McDonald 1968a, Araki 2001]; stomach [Gossrau 1980, Araki 2001]; submandibular gland [Gossrau 1980]; telencephalon [Gossrau 1980]; testis [Gossrau 1980, McDonald 1968a, Araki 2001]; uterus [Gossrau 1980, Araki 2001]; adrenal gland [McDonald 1968a]; thymus [McDonald 1968a, Araki 2001]; thyroid gland [McDonald 1968a]; macrophage (alveolar macrophages) [Sannes 1983]; lens [Gorthy 1992]; enterocyte [Dikov 2000]; epithelial cell (of renal convoluted tubules, of uterine glands) [Dikov 2000]; hepatocyte (cytoplasm) [Dikov 2000]; kidney (in epithelial cells of convoluted tubuls, no activity in the glomeruli) [Dikov 2000]; lung (low activity, also alveolar macrophages) [Dikov 2000]; macrophage (low activity, alveolar, myometrical and of the red pulp) [Dikov 2000]; myometrium (smooth muscle cells) [Dikov 2000]; small intestine (enterocytes) [Dikov 2000]; smooth muscle (uterine myometrium) [Dikov 2000]; spleen (low activity) [Dikov 2000]; uterus (low activity, myometrium, myometrial macrophages, epithelium) [Dikov 2000]; aorta [Araki 2001]; cerebrum [Araki 2001]; esophagus [Araki 2001]; large intestine [Araki 2001]; tissue distribution, overview [Araki 2001]; muscle [Araki 2001]; prostate [Araki 2001]; skeletal muscle [Araki 2001]; small intestine [Araki 2001]; spermatozoon [Araki 2001]; trachea [Araki 2001]; urinary bladder [Araki 2001]; skin [Maes 2007]; cerebellar cortex (mRNA expression in ipsilateral and contralateral cortices. Dipeptidyl peptidase II and aminopeptidase N are up-regulated ipsilaterally from 6 h to 7 days post ischemia) [Röhnert 2012]
Post-translational modification in Rattus norvegicus: glycoprotein (glycosylation is necessary for enzyme activity) [Maes 2007]
Subunits in Rattus norvegicus: dimer (2 * 52500, SDS-PAGE) [Mentlein 1989]; dimer (2 * 64000, SDS-PAGE) [Fukasawa 1983]; dimer (2 * 54054, mass spectrometry) [Araki 2001]; homodimer (2 * 60000, gel filtration) [Maes 2007]
Molecular weight in Rattus norvegicus: 52500 Da (2 * 52500, SDS-PAGE) [Mentlein 1989]; 110000 Da (gel filtration) [Mentlein 1989]; 64000 Da (2 * 64000, SDS-PAGE) [Fukasawa 1983]; 130000 Da (gel filtration) [Fukasawa 1983]; 54054 Da (2 * 54054, mass spectrometry) [Araki 2001]; 105000 Da (gel filtration and native PAGE) [Araki 2001]; 60000 Da (2 * 60000, gel filtration) [Maes 2007]; 120000 Da (gel filtration) [Maes 2007]
pH optimum in Rattus norvegicus: 5.5 (hydrolysis of Gly-Pro-4-nitroanilide or Arg-Pro-4-nitroanilide) [Mentlein 1989]; 4.5 (hydrolysis of tripeptides) [Fukasawa 1983]; 5.5 (hydrolysis of arylamides) [Fukasawa 1983]; 5.5 (hydrolysis of Lys-Ala-4-methyoxy-2-naphthylamine or Lys-Ala-2-naphthylamide) [Gossrau 1980]; 7.5-8.2 (hydrolysis of Gly-Pro-2-naphthylamide or Gly-Pro-2-(4-methoxy)-naphthylamide) [Gossrau 1980]; 5.5 [McDonald 1968a, Maes 2007]; 5.5 (assay at) [Dikov 2000]; 5.5 (with substrate Lys-Ala-7-amido-4-methylcoumarin) [Araki 2001]
pH range in Rattus norvegicus: 2.5-11.5 [Araki 2001]; 5-6 [Maes 2007]
Temperature optimum in Rattus norvegicus: 37 °C (assay at) [Dikov 2000, Araki 2001]
pI in Rattus norvegicus: 4.5-4.8 (isoelectric focusing) [Maes 2007]
pH stability in Rattus norvegicus: 3 (4°C, 24 h, loss of activity of DPP II-M) [Mentlein 1989]; 4-8 (4°C, 24 h, DPP II-M is stable) [Mentlein 1989]
Thermal stability in Rattus norvegicus: 50 °C (30 min, stable up to) [Araki 2001]; 50 °C (stable up to 50°C) [Maes 2007]
Stability in Rattus norvegicus: enzyme is stable during several repeated cycles of freezing and thawing [Araki 2001]
Storage in Rattus norvegicus: -20°C, pH 6.0, 20 mM BisTris-HCl buffer, stable [Mentlein 1989]; -20°C, stable for at least 3 months [Fukasawa 1983]; -30°C, 20 mM sodium phosphate-buffered saline, pH 8.0, stable for at least several months [Araki 2001]
Cloning in Rattus norvegicus: DNA sequence determination and analysis, sequence contains a leucine zipper motif [Araki 2001]
Purification in Rattus norvegicus: enzyme form DPP II-S and DPP II-M [Mentlein 1989]; 131.3fold to homogeneity, from kidney [Araki 2001]
Application in Rattus norvegicus: medicine (mRNA expression in ipsilateral and contralateral cortices. Dipeptidyl peptidase II and aminopeptidase N are up-regulated ipsilaterally from 6 h to 7 days post ischemia. IPC1755, a non-selective protease inhibitor, reveals a significant reduction of cortical lesions after transient cerebral ischemia) [Röhnert 2012]
Names used in Rattus norvegicus: DPP II [Mentlein 1989, Dikov 2000]; dipeptidyl aminopeptidase II [Dikov 2000, Maes 2007]; enzyme belongs to the Pro-X carboxypeptidase family S28 [Dikov 2000, Araki 2001]; brain dipeptidyl aminopeptidase A [Maes 2007]; carboxytripeptidase [Maes 2007]; dipeptidyl arylamidase II [Maes 2007]; dipeptidyl peptidase II [Maes 2007]; DPP7 [Maes 2007]; DPPII [Maes 2007]; DPPV [Maes 2007]; QPP [Maes 2007]; quiescent cell proline dipeptidase [Maes 2007]

Protein in Sus scrofa: studied in [Eisenhauer 1986, McDonald 1985, Huang 1996, Stoeckel-Maschek 2000, Maes 2007, Sentandreu 2007b]
Natural substrates and products in Sus scrofa: Arg-Pro-Lys-Pro + H2O -> Arg-Pro + Lys-Pro (fragments of substance P) [Maes 2007]; bradykinin + H2O -> ? [Maes 2007]; casomorphin + H2O -> ? [Maes 2007]; Substance P + H2O -> ? [Maes 2007]
Substrates and products in Sus scrofa: (Ala)3 + H2O -> ? [Eisenhauer 1986]; Arg-Ala-2-naphthylamide + H2O -> Arg-Ala + 2-naphthylamine (11% of the activity with Phe-Pro-2-naphthylamide) [Eisenhauer 1986]; Arg-Pro-2-naphthylamide + H2O -> Arg-Pro + 2-naphthylamine (27% of the activity with Phe-Pro-2-naphthylamide) [Eisenhauer 1986]; Gly-Pro-Ala + H2O -> Gly-Pro + Ala [Eisenhauer 1986]; Lys-Ala-2-naphthylamide + H2O -> Lys-Ala + 2-naphthylamine (15% of the activity with Phe-Pro-2-naphthylamide) [Eisenhauer 1986]; Lys-Ala-Ala + H2O -> Lys-Ala + Ala [Eisenhauer 1986]; Lys-Pro-2-naphthylamide + H2O -> Lys-Pro + 2-naphthylamine (46% of the activity with Phe-Pro-2-naphthylamide) [Eisenhauer 1986]; Phe-Pro-2-naphthylamide + H2O -> Phe-Pro + 2-naphthylamine [Eisenhauer 1986]; Phe-Pro-Ala + H2O -> Phe-Pro + Ala [Eisenhauer 1986]; (Gly-Pro-Ala)n + H2O -> Gly-Pro + Ala [McDonald 1985]; Gly-Pro-2-(4-methoxy)-naphthylamide + H2O -> ? [Huang 1996]; Gly-Pro-4-methylcoumarin 7-amide + H2O -> Gly-Pro + 7-amino-4-methylcoumarin [Huang 1996]; L-Lys-L-Ala-7-amido-4-methylcoumarin + H2O -> L-Lys-L-Ala + 7-amino-4-methylcoumarin [Huang 1996]; Lys-Ala-2-(4-methoxy)-naphthylamide Lys-Ala-4-methoxy-2-naphthylamide + H2O -> ? [Huang 1996]; Lys-Ala-4-methylcoumaryl-7-amide + H2O -> Lys-Ala + 7-amino-4-methylcoumarin [Huang 1996]; Gly-Pro-4-nitroanilide + H2O -> Gly-Pro + 4-nitroaniline (specific for proline) [Stoeckel-Maschek 2000]; Ala and Pro are the preferred residues in the P1 position [Maes 2007]; Ala-Ala-p-nitroanilide + H2O -> Ala-Ala + p-nitroaniline (481% activity compared to Gly-Pro-7-amido-4-methylcoumarin) [Sentandreu 2007b]; Arg-Pro-p-nitroanilide + H2O -> Arg-Pro + p-nitroaniline (591% activity compared to Gly-Pro-7-amido-4-methylcoumarin) [Sentandreu 2007b]; Gly-Pro-7-amido-4-methylcoumarin + H2O -> Gly-Pro + 7-amino-4-methylcoumarin (100% activity) [Sentandreu 2007b]; Gly-Pro-p-nitroanilide + H2O -> Gly-Pro + p-nitroaniline (562% activity compared to Gly-Pro-7-amido-4-methylcoumarin) [Sentandreu 2007b]; Lys-Ala-7-amido-4-methylcoumarin + H2O -> Lys-Ala + 7-amino-4-methylcoumarin (38% activity compared to Gly-Pro-7-amido-4-methylcoumarin) [Sentandreu 2007b]; no activity with Gly-Arg-7-amido-4-methylcoumarin, Arg-Arg-7-amido-4-methylcoumarin, and Ala-Arg-7-amido-4-methylcoumarin [Sentandreu 2007b]
Inhibitors (-) in Sus scrofa: 4-Chloromercuriphenylsulfonate [Eisenhauer 1986]; diisopropyl fluorophosphate [Eisenhauer 1986, Huang 1996]; Hg2+ (HgCl2) [Eisenhauer 1986]; iodoacetate (weak) [Eisenhauer 1986]; Na+ (100 mM NaCl, 11% inhibition) [Eisenhauer 1986]; p-Nitrophenyl-p-guanidinobenzoate [Eisenhauer 1986]; pepstatin (0.01 mM, 11% inhibition) [Eisenhauer 1986]; phenylmethylsulfonyl fluoride [Eisenhauer 1986]; puromycin (1 mM, 47% inhibition) [Eisenhauer 1986]; Tris (50 mM, 55% inhibition) [Eisenhauer 1986]; 4-(2-aminoethyl)benzenesulfonyl fluoride [Huang 1996]; Cu2+ [Huang 1996]; Ala-PSI[CS-N]-pyrrolidine (competitive) [Stoeckel-Maschek 2000]; Ala-PSI[CS-N]-thiazolidine (competitive) [Stoeckel-Maschek 2000]; Ala-pyrrolidine (competitive) [Stoeckel-Maschek 2000]; Ala-thiazolidine (competitive) [Stoeckel-Maschek 2000]; Ile-PSI[CS-N]-pyrrolidine (competitive) [Stoeckel-Maschek 2000]; Ile-PSI[CS-N]-thiazolidine (competitive) [Stoeckel-Maschek 2000]; Ile-pyrrolidine (competitive) [Stoeckel-Maschek 2000]; Ile-thiazolidine (competitive) [Stoeckel-Maschek 2000]; isomerization of the thiazolidine derivatives [Stoeckel-Maschek 2000]; Phe-PSI[CS-N]-pyrrolidine (competitive) [Stoeckel-Maschek 2000]; Phe-PSI[CS-N]-thiazolidine (competitive) [Stoeckel-Maschek 2000]; Phe-pyrrolidine (competitive) [Stoeckel-Maschek 2000]; Phe-thiazolidine (competitive) [Stoeckel-Maschek 2000]; Val-PSI[CS-N]-pyrrolidine (competitive) [Stoeckel-Maschek 2000]; Val-PSI[CS-N]-thiazolidine (competitive) [Stoeckel-Maschek 2000]; Val-pyrrolidine (competitive) [Stoeckel-Maschek 2000]; Val-thiazolidine (competitive) [Stoeckel-Maschek 2000]; not inhibited by diprotin A [Maes 2007]
Ki in Sus scrofa: 0.00028 mM for Ala-PSI[CS-N]-thiazolidine (pH 5.5, 30°C) [Stoeckel-Maschek 2000]; 0.00066 mM for Val-PSI[CS-N]-thiazolidine (pH 5.5, 30°C) [Stoeckel-Maschek 2000]; 0.00091 mM for Ile-PSI[CS-N]-thiazolidine (pH 5.5, 30°C) [Stoeckel-Maschek 2000]; 0.0014 mM for Ala-PSI[CS-N]-pyrrolidine (pH 5.5, 30°C) [Stoeckel-Maschek 2000]; 0.0016 mM for Phe-thiazolidine (pH 5.5, 30°C) [Stoeckel-Maschek 2000]; 0.0035 mM for Phe-PSI[CS-N]-thiazolidine (pH 5.5, 30°C) [Stoeckel-Maschek 2000]; 0.005 mM for Val-PSI[CS-N]-pyrrolidine (pH 5.5, 30°C) [Stoeckel-Maschek 2000]; 0.0052 mM for Ala-thiazolidine (pH 5.5, 30°C) [Stoeckel-Maschek 2000]; 0.0057 mM for Val-thiazolidine (pH 5.5, 30°C) [Stoeckel-Maschek 2000]; 0.0082 mM for Ile-thiazolidine (pH 5.5, 30°C) [Stoeckel-Maschek 2000]; 0.0101 mM for Ile-PSI[CS-N]-pyrrolidine (pH 5.5, 30°C) [Stoeckel-Maschek 2000]; 0.0116 mM for Phe-pyrrolidine (pH 5.5, 30°C) [Stoeckel-Maschek 2000]; 0.0159 mM for Phe-PSI[CS-N]-pyrrolidine (pH 5.5, 30°C) [Stoeckel-Maschek 2000]; 0.023 mM for Ala-pyrrolidine (pH 5.5, 30°C) [Stoeckel-Maschek 2000]; 0.0247 mM for Ile-pyrrolidine (pH 5.5, 30°C) [Stoeckel-Maschek 2000]; 0.0259 mM for Val-pyrrolidine (pH 5.5, 30°C) [Stoeckel-Maschek 2000]
KM in Sus scrofa: 0.0086 mM for Arg-Pro-2-naphthylamide [Eisenhauer 1986]; 0.045 mM for Phe-Pro-2-naphthylamide [Eisenhauer 1986]; 0.099 mM for Lys-Ala-2-naphthylamide [Eisenhauer 1986]; 0.36 mM for L-Lys-L-Ala-7-amido-4-methylcoumarin [Huang 1996]; 1.33 mM for Gly-Pro-4-methylcoumarin 7-amide [Huang 1996]; 0.59 mM for Gly-Pro-4-nitroanilide (pH 5.5, 30°C) [Stoeckel-Maschek 2000]
kcat in Sus scrofa: 6 s-1 for Lys-Ala-2-naphthylamide [Eisenhauer 1986]; 6.4 s-1 for Arg-Pro-2-naphthylamide [Eisenhauer 1986]; 54 s-1 for Phe-Pro-2-naphthylamide [Eisenhauer 1986]
Specific activity in Sus scrofa: 28 µmol/min/mg [Eisenhauer 1986]; 0.803 µmol/min/mg [Huang 1996]
Localisation in Sus scrofa: lysosome [Eisenhauer 1986, Stoeckel-Maschek 2000, Maes 2007]
Source tissue in Sus scrofa: ovary [Eisenhauer 1986, Maes 2007]; ovary (enzyme activity of prepuberal gilts rises with the onset of estrus, again just prior to ovulation on day 21, and during pregnancy. The activity is markedly elevated during the luteal and proestrous phases compared to the postovulatory phase. The highest specific activities occur at the proestrus when the follicle wall is undergoing breakdown) [McDonald 1985]; seminal plasma [Huang 1996, Maes 2007]; kidney [Stoeckel-Maschek 2000]; skeletal muscle [Maes 2007]; spleen [Maes 2007]; muscle [Sentandreu 2007b]
Post-translational modification in Sus scrofa: side-chain modification (glycoprotein) [Eisenhauer 1986]; side-chain modification (contains 2% carbohydrate, primarily mannose) [Eisenhauer 1986]; glycoprotein (glycosylation is necessary for enzyme activity) [Maes 2007]

References:
[Mantle 1991] Mantle, D. Characterization of dipeptidyl and tripeptidyl aminopeptidases in human kidney soluble fraction (1991), Clin. Chim. Acta, 196, 135-142.
[Alba 1995] Alba, F.; Arenas, J.C.; Lopez, M.A. Properties of rat brain dipeptidyl aminopeptidases in the presence of detergents (1995), Peptides, 16, 325-329.
[Mentlein 1989] Mentlein, R.; Struckhoff, G. Purification of two dipeptidyl aminopeptidases II from rat brain and their action on proline-containing neuropeptides (1989), J. Neurochem., 52, 1284-1293.
[Sakai 1987] Sakai, T.; Kojima, K. Rapid chromatographic purification of dipeptidyl-aminopeptidase II from human kidney (1987), J. Chromatogr., 416, 131-137.
[Eisenhauer 1986] Eisenhauer, D.A.; McDonald, J.K. A novel dipeptidyl peptidase II from the porcine ovary. Purification and characterization of a lysosomal serine protease showing enhanced specificity for prolyl bonds (1986), J. Biol. Chem., 261, 8859-8865.
[Struckhoff 1986] Struckhoff, G.; Heymann, E. Rat peritoneal mast cells release dipeptidyl peptidase II (1986), Biochem. J., 236, 215-219.
[McDonald 1985] McDonald, J.K.; Eisenhauer, D.A.; Hoisington, A.R. Complementary specificities of ovarian dipeptidyl peptidase II and tripeptidyl peptidase: collagenolytic potential and increased activity associated with ovulation in the hog (1985), Prog. Clin. Biol. Res., 180, 673-675.
[Nagatsu 1985] Nagatsu, T.; Sakai, T.; Kojima, K.; Araki, E.; Sakakibara, S.; Fukasawa, K.; Harada, M. A sensitive and specific assay for dipeptidyl-aminopeptidase II in serum and tissues by liquid chromatography-fluorometry (1985), Anal. Biochem., 147, 80-85.
[Fukasawa 1983] Fukasawa, K.; Fukasawa, K.M.; Hiraoka, B.Y.; Harada, M. Purification and properties of dipeptidyl peptidase II from rat kidney (1983), Biochim. Biophys. Acta, 745, 6-11.
[Gossrau 1980] Gossrau, R.; Lojda, Z. Study on dipeptidylpeptidase II (DPP II) (1980), Histochemistry, 70, 53-76.
[McDonald 1968a] McDonald, J.K.; Reilly, T.J.; Zeitman, B.B.; Ellis, S. Dipeptidyl arylamidase II of the pituitary. Properties of lysylalanyl-beta-naphthylamide hydrolysis: inhibition by cations, distribution in tissues, and subcellular localization (1968), J. Biol. Chem., 243, 2028-2037.
[Sannes 1983] Sannes, P.L. Subcellular localization of dipeptidyl peptidases II and IV in rat and rabbit alveolar macrophages (1983), J. Histochem. Cytochem., 31, 684-690.
[Huang 1996] Huang, K.; Takagaki, M.; Kani, K.; Ohkubo, I. Dipeptidyl peptidase II from porcine seminal plasma: purification, characterization, and its homology to granzymes, cytosolic cell proteinases (CCP 1-4) (1996), Biochim. Biophys. Acta, 1290, 149-156.
[Gorthy 1992] Gorthy, W.C.; Steward, D.E.; McDonald, J.K. Localization of the lysosomal protease dipeptidyl peptidase II in the young normal rat lens: a correlative light and electron microscopic analysis (1992), Curr. Eye Res., 11, 531-542.
[Leiting 2003] Leiting, B.; Pryor, K.D.; Wu, J.K.; Marsilio, F.; Patel, R.A.; Craik, C.S.; Ellman, J.A.; Cummings, R.T.; Thornberry, N.A. Catalytic properties and inhibition of proline-specific dipeptidyl peptidases II, IV and VII (2003), Biochem. J., 371, 525-532.
[Stoeckel-Maschek 2000] Stoeckel-Maschek, A.; Mrestani-Klaus, C.; Stiebitz, B.; Demuth, H.U.; Neubert, K. Thioxo amino acid pyrrolidides and thiazolidides: new inhibitors of proline specific peptidases (2000), Biochim. Biophys. Acta, 1479, 15-31.
[Dikov 2000] Dikov, A.; Dimitrova, M.; Pajpanova, T.; Krieg, R.; Halbhuber, K.J. Histochemical method for dipeptidyl aminopeptidase II with a new anthraquinonyl hydrazide substrate (2000), Cell. Mol. Biol., 46, 1213-1218.
[Araki 2001] Araki, H.; Li, Y.; Yamamoto, Y.; Haneda, M.; Nishi, K.; Kikkawa, R.; Ohkubo, I. Purification, molecular cloning, and immunohistochemical localization of dipeptidyl peptidase II from the rat kidney and its identity with quiescent cell proline dipeptidase (2001), J. Biochem., 129, 279-288.
[Sohar 2005] Sohar, N.; Sohar, I.; Hammer, H. Lysosomal enzyme activities: new potential markers for Sjoegrens syndrome (2005), Clin. Biochem., 38, 1120-1126.
[Maes 2005] Maes, M.B.; Lambeir, A.M.; Gilany, K.; Senten, K.; Van der Veken, P.; Leiting, B.; Augustyns, K.; Scharpe, S.; De Meester, I. Kinetic investigation of human dipeptidyl peptidase II (DPPII)-mediated hydrolysis of dipeptide derivatives and its identification as quiescent cell proline dipeptidase (QPP)/dipeptidyl peptidase 7 (DPP7) (2005), Biochem. J., 386, 315-324.
[Maes 2006] Maes, M.B.; Martinet, W.; Schrijvers, D.M.; Van der Veken, P.; De Meyer, G.R.; Augustyns, K.; Lambeir, A.M.; Scharpe, S.; De Meester, I. Dipeptidyl peptidase II and leukocyte cell death (2006), Biochem. Pharmacol., 72, 70-79.
[Senten 2004] Senten, K.; van der Veken, P.; De Meester, I.; Lambeir, A.M.; Scharpe, S.; Haemers, A.; Augustyns, K. gamma-Amino-substituted analogues of 1-[(S)-2,4-diaminobutanoyl]piperidine as highly potent and selective dipeptidyl peptidase II inhibitors (2004), J. Med. Chem., 47, 2906-2916.
[Van der Veken 2005] Van der Veken, P.; Senten, K.; Kertesz, I.; De Meester, I.; Lambeir, A.M.; Maes, M.B.; Scharpe, S.; Haemers, A.; Augustyns, K. Fluoro-olefins as peptidomimetic inhibitors of dipeptidyl peptidases (2005), J. Med. Chem., 48, 1768-1780.
[Danilova 2007] Danilova, O.; Li, B.; Szardenings, A.K.; Huber, B.T.; Rosenblum, J.S. Synthesis and activity of a potent, specific azabicyclo[3.3.0]-octane-based DPP II inhibitor (2007), Bioorg. Med. Chem. Lett., 17, 507-510.
[Chen 2006] Chen, D.; Kennedy, A.; Wang, J.Y.; Zeng, W.; Zhao, Q.; Pearl, M.; Zhang, M.; Suo, Z.; Nesland, J.M.; Qiao, Y.; Ng, A.K.; Hirashima, N.; Yamane, T.; Mori, Y.; Mitsumata, M.; Ghersi, G.; Chen, W.T. Activation of EDTA-resistant gelatinases in malignant human tumors (2006), Cancer Res., 66, 9977-9985.
[Maes 2007] Maes, M.B.; Scharpe, S.; De Meester, I. Dipeptidyl peptidase II (DPPII), a review (2007), Clin. Chim. Acta, 380, 31-49.
[Van der Veken 2007] Van der Veken, P.; Haemers, A.; Augustyns, K. Prolyl peptidases related to dipeptidyl peptidase IV: potential of specific inhibitors in drug discovery (2007), Curr. Top. Med. Chem., 7, 621-635.
[Sentandreu 2007a] Sentandreu, M.A.; Toldra, F. Oligopeptides hydrolysed by muscle dipeptidyl peptidases can generate angiotensin-I converting enzyme inhibitory dipeptides (2007), Eur. Food Res. Technol., 224, 785-790.
[Sentandreu 2007b] Sentandreu, M.A.; Toldra, F. Evaluation of ACE inhibitory activity of dipeptides generated by the action of porcine muscle dipeptidyl peptidases (2007), Food Chem., 102, 511-515.
[Bista 2008] Bista, P.; Mele, D.A.; Baez, D.V.; Huber, B.T. Lymphocyte quiescence factor Dpp2 is transcriptionally activated by KLF2 and TOB1 (2008), Mol. Immunol., 45, 3618-3623.
[Röhnert 2012] Röhnert, P.; Schmidt, W.; Emmerlich, P.; Goihl, A.; Wrenger, S.; Bank, U.; Nordhoff, K.; Täger, M.; Ansorge, S.; Reinhold, D.; Striggow, F. Dipeptidyl peptidase IV, aminopeptidase N and DPIV/APN-like proteases in cerebral ischemia (2012), J. Neuroinflammation, 9, 44.